Gfra3 (MGI:MGI:1201403)
Organism: Mus musculus
Type: Gene Ontology causal activity model

Annotated activities:
- Gfra3 has axon guidance receptor activity [mutant phenotype: PMID 12160745]
- Gfra3 has coreceptor activity [author statement supported by traceable reference: PMID 10331972]
- Gfra3 acts causally upstream of or within axon guidance (occurs in submandibular gland) [mutant phenotype: PMID 10482239]
- Gfra3 acts causally upstream of or within neuron migration (occurs in superior cervical ganglion; results in movement of neuron) [mutant phenotype: PMID 10482239]
- Gfra3 acts causally upstream of or within sympathetic nervous system development [mutant phenotype: PMID 12160745]
- Gfra3 acts causally upstream of or within neuron development (occurs in superior cervical ganglion; results in development of neuron) [mutant phenotype: PMID 10482239]
- Gfra3 acts causally upstream of or within cell surface receptor protein tyrosine kinase signaling pathway [author statement supported by traceable reference: PMID 10331972]
- Gfra3 acts causally upstream of or within sympathetic nervous system development (results in development of superior cervical ganglion) [mutant phenotype: PMID 10482239]
- Gfra3 acts causally upstream of or within neuron migration (occurs in sympathetic ganglion; results in movement of neuron) [mutant phenotype: PMID 10482239]
- Gfra3 acts causally upstream of or within axon guidance [mutant phenotype: PMID 12160745]
- Gfra3 has protein binding; input Artn [physical interaction: PMID 15204970]
- Gfra3 has protein binding; input Ret [physical interaction: PMID 15204970]
Other statements:
- Gfra3 (located in external side of plasma membrane) [direct assay: PMID 9452475]